Fgfr1: innate immunity interactions
Curated in InnateDB. Organism: Mus musculus.

Cleavage reaction involving GZMB and Fgfr1 (protein cleavage; GZMB as enzyme, Fgfr1 as enzyme target). protease assay, PMID 16798735
Fgfr1 interacts with Frs3 (physical association). anti tag coimmunoprecipitation, epithelial cell, teratocarcinoma cell line, PMID 16887332